Organism: Homo sapiens
Source: PhosphoSitePlus regulatory sites

Modified sites with a known effect (1):
- K248 sumoylation: RYMRQPIkQELSCKW | domain zf_ZIC | function: intracellular localization | PMID 23872418

Protein: ZIC3 (Zic family zinc finger 3)
Protein type: C2H2-type zinc finger protein; DNA-binding; Transcription factor
UniProt: O60481
